Reaction: H2O + Bis-4-nitrophenyl phosphate <-> 4-Nitrophenyl phosphate + p-Nitrophenol (SABIO-RK)

Boophilus microplus: 5'-nucleotidase (EC 3.1.3.5), P52307. Source: Purification and properties of a novel nucleotide-hydrolysing enzyme (5'-nucleotidase) from Boophilus microplus (PMID 2539105).
  Bis-4-nitrophenyl phosphate + H2O => p-Nitrophenol + 4-Nitrophenyl phosphate; rate law Michaelis-Menten; pH 7.5, 25 °C; Vmax 3e-05 mol s^-1 g^-1, Km(Bis-4-nitrophenyl phosphate) 0.00028 M
  Bis-4-nitrophenyl phosphate + H2O => p-Nitrophenol + 4-Nitrophenyl phosphate; inhibited by Adenosine 5'-(alpha,beta-methylene)diphosphate; rate law Mixed inhibition; pH 7.5, 25 °C; Km(Bis-4-nitrophenyl phosphate) 0.00081 M, Vmax 1.967e-05 mol s^-1 g^-1, concentration(Adenosine 5'-(alpha,beta-methylene)diphosphate) 1.7e-08 M
Bos taurus: phosphodiesterase I (EC 3.1.4.1), ENPP3 (P15396). Source: Enzymic hydrolysis of phosphonate esters. Reaction mechanism of intestinal 5'-nucleotide phosphodiesterase (PMID 191060).
  Bis-4-nitrophenyl phosphate + H2O => p-Nitrophenol + 4-Nitrophenyl phosphate; tissue intestine; rate law Ping Pong Bi Bi; pH 7, 30 °C; Km(Bis-4-nitrophenyl phosphate) 0.00037 M, concentration(unknown compound) 6.45e-07 M, concentration(Bis-4-nitrophenyl phosphate) 0.0005 to 0.0025 M
Bos taurus: adenylylsulfatase (EC 3.6.2.1).
  H2O + Bis-4-nitrophenyl phosphate => p-Nitrophenol + 4-Nitrophenyl phosphate; rate law Michaelis-Menten; recombinant; pH 5.7, 37 °C; Km(Bis-4-nitrophenyl phosphate) 0.0004 M, concentration(unknown compound) 0.012 to 0.032 mg/ml, kcat 17.33 s^-1, concentration(Bis-4-nitrophenyl phosphate) 0 to 0.005 M
  H2O + Bis-4-nitrophenyl phosphate => 4-Nitrophenyl phosphate + p-Nitrophenol; rate law Michaelis-Menten; recombinant; pH 6.8, 37 °C; Km(Bis-4-nitrophenyl phosphate) 0.0049 M, concentration(unknown compound) 0.012 to 0.032 mg/ml, concentration(Bis-4-nitrophenyl phosphate) 0 to 0.005 M
  Bis-4-nitrophenyl phosphate + H2O => p-Nitrophenol + 4-Nitrophenyl phosphate; rate law Competitive inhibition; recombinant; pH 5.7, 37 °C; Km(Bis-4-nitrophenyl phosphate) 0.0004 M, kcat 17.33 s^-1, concentration(unknown compound) 0.012 to 0.032 mg/ml, Ki(Adenylylsulfate) 8e-05 M, concentration(Bis-4-nitrophenyl phosphate) 0 to 0.005 M
  Bis-4-nitrophenyl phosphate + H2O => 4-Nitrophenyl phosphate + p-Nitrophenol; rate law Competitive inhibition; recombinant; pH 5.7, 37 °C; concentration(unknown compound) 0.012 to 0.032 mg/ml, Km(Bis-4-nitrophenyl phosphate) 0.0004 M, Ki(ATP) 0.0001 M, concentration(Bis-4-nitrophenyl phosphate) 0 to 0.005 M, kcat 17.33 s^-1
  Bis-4-nitrophenyl phosphate + H2O => 4-Nitrophenyl phosphate + p-Nitrophenol; rate law Competitive inhibition; recombinant; pH 5.7, 37 °C; kcat 17.33 s^-1, concentration(Bis-4-nitrophenyl phosphate) 0 to 0.005 M, Ki(Diphosphate) 0.00014 M, concentration(unknown compound) 0.012 to 0.032 mg/ml, Km(Bis-4-nitrophenyl phosphate) 0.0004 M
Crotalus durissus collilineatus: In phosphorous-containing anhydrides (EC 3.6.1), P0DQQ4. Source: Unraveling the structure and function of CdcPDE: A novel phosphodiesterase from Crotalus durissus collilineatus snake venom (PMID 33636276).
  Bis-4-nitrophenyl phosphate + H2O => 4-Nitrophenyl phosphate + p-Nitrophenol; rate law Michaelis-Menten; 25 °C; kcat 0.14 ± 0.0027 s^-1, Km(Bis-4-nitrophenyl phosphate) 0.00038 ± 3e-05 M, concentration(Bis-4-nitrophenyl phosphate) 1.7e-05 to 0.005 M, kcat/Km(Bis-4-nitrophenyl phosphate) 0.00037 ± 3e-05 M s^-1, concentration(unknown compound) 5e-06 M
Escherichia coli: Acting on ester bonds (EC 3.1), rbn (P0A8V0). Source: Identification of metal binding residues for the binuclear zinc phosphodiesterase reveals identical coordination as glyoxalase II (PMID 15301536).
  Bis-4-nitrophenyl phosphate + H2O => p-Nitrophenol + 4-Nitrophenyl phosphate; rate law Hill Cooperativity; pH 7.4, 22 °C; Hill coefficient(Bis-4-nitrophenyl phosphate) 1.8 ± 0.2, Hill constant(Bis-4-nitrophenyl phosphate) 0.006 ± 0.001 M, kcat 60 ± 6 s^-1, kcat/Km(Bis-4-nitrophenyl phosphate) 9900 M^-1 s^-1
  Bis-4-nitrophenyl phosphate + H2O => 4-Nitrophenyl phosphate + p-Nitrophenol
  Bis-4-nitrophenyl phosphate + H2O => p-Nitrophenol + 4-Nitrophenyl phosphate
  H2O + Bis-4-nitrophenyl phosphate => p-Nitrophenol + 4-Nitrophenyl phosphate
Helicobacter pylori: 3',5'-cyclic-nucleotide phosphodiesterase (EC 3.1.4.17).
  Bis-4-nitrophenyl phosphate + H2O => p-Nitrophenol + 4-Nitrophenyl phosphate; rate law Michaelis-Menten; pH 4.5, 30 °C; concentration(Bis-4-nitrophenyl phosphate) 0.001 to 0.005 M, kcat/Km(Bis-4-nitrophenyl phosphate) 3.41e+04 M^-1 s^-1, Vmax 1.883e-05 ± 1.667e-06 M s^-1, concentration(unknown compound) 1.2e-08 M, kcat 18.08 ± 0.2 s^-1, Km(Bis-4-nitrophenyl phosphate) 0.00053 ± 4e-05 M
Homo sapiens: Phosphoric monoester hydrolases (EC 3.1.3), PTPRO (Q16827). Source: Catalytic and substrate promiscuity: distinct multiple chemistries catalysed by the phosphatase domain of receptor protein tyrosine phosphatase (PMID 27208174).
  H2O + Bis-4-nitrophenyl phosphate => p-Nitrophenol + 4-Nitrophenyl phosphate; rate law Michaelis-Menten; recombinant; 22 °C; kcat 0.2067 s^-1, concentration(unknown compound) 5.8e-08 M, Km(Bis-4-nitrophenyl phosphate) 0.037 ± 0.0047 M, concentration(Bis-4-nitrophenyl phosphate) 0 to 0.08 M, Vmax 1.827e-07 ± 1.133e-08 mol s^-1 g^-1, kcat/Km(Bis-4-nitrophenyl phosphate) 5.5 M^-1 s^-1
Homo sapiens: alkylglycerophosphoethanolamine phosphodiesterase (EC 3.1.4.39), ENPP2 (Q13822). Source: Inhibition of autotaxin by lysophosphatidic acid and sphingosine 1-phosphate (PMID 15769751).
  H2O + Bis-4-nitrophenyl phosphate => 4-Nitrophenyl phosphate + p-Nitrophenol; recombinant; pH 8, 37 °C; Km(Bis-4-nitrophenyl phosphate) 0.0005 M
Hordeum vulgare: nucleoside-triphosphate diphosphatase (EC 3.6.1.9).
  Bis-4-nitrophenyl phosphate + H2O => 4-Nitrophenyl phosphate + p-Nitrophenol; pH 6, 37 °C; Km(Bis-4-nitrophenyl phosphate) 0.0012 M
Methanocaldococcus jannaschii: phosphodiesterase I (EC 3.1.4.1).
  Bis-4-nitrophenyl phosphate + H2O => p-Nitrophenol + 4-Nitrophenyl phosphate; rate law Michaelis-Menten; recombinant; pH 9.8, 70 °C; kcat 105.7 ± 2.8 s^-1, concentration(unknown compound) 2e-05 mg/ml, kcat/Km(Bis-4-nitrophenyl phosphate) 7.1e+05 M^-1 s^-1, Km(Bis-4-nitrophenyl phosphate) 0.00015 ± 1e-05 M, concentration(Bis-4-nitrophenyl phosphate) 0 to 0.002 M, concentration(Ni2+) 0.001 M
  H2O + Bis-4-nitrophenyl phosphate => p-Nitrophenol + 4-Nitrophenyl phosphate; rate law Michaelis-Menten; recombinant; pH 9.8, 70 °C; concentration(unknown compound) 2e-05 mg/ml, Km(Bis-4-nitrophenyl phosphate) 0.00066 ± 9e-05 M, kcat 125.9 ± 8.1 s^-1, kcat/Km(Bis-4-nitrophenyl phosphate) 1.96e+05 M^-1 s^-1, concentration(Ni2+) 0.001 M, concentration(Phosphate) 0.02 M, concentration(Bis-4-nitrophenyl phosphate) 0 to 0.002 M
  Bis-4-nitrophenyl phosphate + H2O => p-Nitrophenol + 4-Nitrophenyl phosphate; rate law Michaelis-Menten; recombinant; pH 9.8, 70 °C; concentration(Phosphate) 0.05 M, concentration(Ni2+) 0.001 M, concentration(Bis-4-nitrophenyl phosphate) 0 to 0.002 M, Km(Bis-4-nitrophenyl phosphate) 0.00101 ± 0.00013 M, kcat/Km(Bis-4-nitrophenyl phosphate) 1.29e+05 M^-1 s^-1, concentration(unknown compound) 2e-05 mg/ml, kcat 130.2 ± 8.6 s^-1
  H2O + Bis-4-nitrophenyl phosphate => 4-Nitrophenyl phosphate + p-Nitrophenol; recombinant; pH 9.8, 70 °C; concentration(unknown compound) 0.0001 mg/ml, Kd(Ni2+) 0.00028 ± 9e-05 M, concentration(Ni2+) 0 to 0.002 M, concentration(Bis-4-nitrophenyl phosphate) 0.001 M, kcat 114.2 ± 9.4 s^-1
  H2O + Bis-4-nitrophenyl phosphate => 4-Nitrophenyl phosphate + p-Nitrophenol; recombinant; pH 9.8, 70 °C; concentration(unknown compound) 0.0001 mg/ml, concentration(Mn2+) 0 to 5e-05 M, kcat 19.1 ± 0.5 s^-1, Kd(Mn2+) 1.3e-06 ± 1e-07 M, concentration(Bis-4-nitrophenyl phosphate) 0.0007 M
Staphylococcus aureus: 2',3'-cyclic-nucleotide 2'-phosphodiesterase (EC 3.1.4.16), rny (Q2FZ08). Source: Phosphodiesterase activity of CvfA is required for virulence in Staphylococcus aureus (PMID 17951247).
  H2O + Bis-4-nitrophenyl phosphate => 4-Nitrophenyl phosphate + p-Nitrophenol; recombinant; pH 9, 37 °C; Vmax 1.25e-05 mol s^-1 g^-1, concentration(Bis-4-nitrophenyl phosphate) 0 to 0.016 M, Km(Bis-4-nitrophenyl phosphate) 0.03 M, kcat 0.73 s^-1
Streptomyces chromofuscus: phospholipase D (EC 3.1.4.4), pld (Q8KRU5). Source: Mutagenesis of putative catalytic and regulatory residues of Streptomyces chromofuscus phospholipase D differentially modifies phosphatase and phosphodiesterase activities (PMID 14557260).
  Bis-4-nitrophenyl phosphate + H2O => p-Nitrophenol + 4-Nitrophenyl phosphate; recombinant; pH 8; Km(Bis-4-nitrophenyl phosphate) 0.00017 M, kcat/Km(Bis-4-nitrophenyl phosphate) 3940 M^-1 s^-1, kcat 0.67 s^-1
  H2O + Bis-4-nitrophenyl phosphate => 4-Nitrophenyl phosphate + p-Nitrophenol
  Bis-4-nitrophenyl phosphate + H2O => 4-Nitrophenyl phosphate + p-Nitrophenol